Activation, PPARα
Key event 227, AOP-Wiki

Level of organisation: Molecular
Cell type: eukaryotic cell
Organ: liver
Component: process peroxisome proliferator activated receptor signaling pathway (GO:0035357), object peroxisome proliferator-activated receptor alpha (PR:000013056), action increased
Upstream events: Activation, NR1H4
Downstream events: Decrease, Steroidogenic acute regulatory protein (STAR); Decrease, Translocator protein (TSPO); Increase, Phenotypic enzyme activity; Increase, cell proliferation (hepatocytes); Increase, hepatocellular adenomas and carcinomas; Activation, LXR alpha; Decreased, cholesterol; Increase, Fatty acid beta-oxidation; reduced production, VEGF
Taxa (evidence): rat (high), mouse (high), human (high)

Part of:
- PPARα activation in utero leading to impaired fertility in males (AOP 18, as molecular initiating event)
- PPARα activation leading to hepatocellular adenomas and carcinomas in rodents (AOP 37, as molecular initiating event)
- PPARα activation leading to impaired fertility in adult male rodents (AOP 51, as molecular initiating event)
- NFE2L2/FXR activation leading to hepatic steatosis (AOP 61, as key event)
- PPARalpha Agonism Leading to Decreased Viable Offspring via Decreased 11-Ketotestosterone (AOP 323, as molecular initiating event)
- G protein-coupled estrogen receptor 1 (GPER) signal pathway in the lipid metabolism disrupting effects (AOP 401, as key event)
- Peroxisome proliferator-activated receptor alpha activation leading to early life stage mortality via reduced adenosine triphosphate (AOP 612, as molecular initiating event)
- Peroxisome proliferator-activated receptor alpha activation leading to early life stage mortality via increased reactive oxygen species production (AOP 613, as molecular initiating event)
- Peroxisome proliferator-activated receptor alpha activation leading to early life stage mortality via reduced vascular endothelial growth factor (AOP 614, as molecular initiating event)

How it works:
Gene expression occurs in a coordinated fashion (Judson et al., 2012). The many observations of altered gene expression following binding of ligand to PPARα led to systematic investigations of the genomic signature that corresponds to PPARα activation (Tamura et al., 2006; Kupershmidt et al., 2010; Rosen et al., 2017; Rooney et al., 2018; Corton et al., 2020; Hill et al., 2020; Lewis et al., 2020). Specific gene with increased expression following PPARα activation include Cyp4a1, Cpt1B, and Lpl. More generally, the pathways activated include:
- Genes involved in Metabolism of lipids and lipoproteins
- Fatty acid metabolism
- Genes involved in Fatty acid, triacylglycerol, and ketone body metabolism
- PPAR signaling pathway
- Peroxisome
- Genes involved in Cell Cycle
Biological state
The Peroxisome Proliferator Activated receptor α (PPARα) belongs to the Peroxisome Proliferator Activated receptors (PPARs; NR1C) steroid/thyroid/retinoid receptor superfamily of transcription factors.
Biological compartments
PPARα is expressed in high levels in tissues that perform significant catabolism of fatty acids (FAs), such as brown adipose tissue, liver, heart, kidney, and intestine (Michalik et al. 2006). The receptor is present also in skeletal muscle, intestine, pancreas, lung, placenta and testes (Mukherjee et al. 1997), (Schultz et al. 1999).
General role in biology
PPARs are activated by fatty acids and their derivatives; they are sensors of dietary lipids and are involved in lipid and carbohydrate metabolism, immune response and peroxisome proliferation (Wahli and Desvergne 1999), (Evans, Barish, & Wang, 2004). PAPRα is a also a target of hypothalamic hormone signalling and was found to play a role in embryonic development (Yessoufou and Wahli 2010).
Fibrates, activators of PPARα, are commonly used to treat hypertriglyceridemia and other dyslipidemic states as they have been shown to decrease circulating lipid levels (Lefebvre et al. 2006).

How it is measured or detected:
Binding of ligands to PPARα is measured using binding assays in vitro and in silico, whereas the information about functional activation is derived from transactivation assays (e.g. transactivation assay with reporter gene) that demonstrate functional activation of a nuclear receptor by a specific compound. Binding of agonists within the ligand-binding site of PPARs causes a conformational change of nuclear receptor that promotes binding to transcriptional co-activators. Conversely, binding of antagonists results in a conformation that favours the binding of co-repressors (Yu and Reddy 2007), (Viswakarma et al. 2010). Transactivation assays are performed using transient or stably transfected cells with the PPARα expression plasmid and a reporter plasmid, respectively. There are also other methods that have been used to measure PPARα activity, such as the Electrophoretic Mobility Shift Assay (EMSA) or commercially available PPARα transcription factor assay kits, see Table 1. The transactivation (stable transfection) assay provides the most applicable OECD Level 2 assay (i.e. In vitro assays providing mechanistic data) aimed at identifying the initiating event leading to an adverse outcome (LeBlanc, Norris, and Kloas 2011). A recent study characterized the PPARα ligand binding domain for the purpose of next-generation metabolic disease drugs (Kamata et al. 2020).
The most direct measure of this MIE is microarray profiling from large gene expression databases TG-GATEs and DrugMatrix coupled with t statistical analysis of whole genome expression profiles (Svoboda et al., 2019; Igarashi et al., 2015) From these data, A gene expression signature of 131 PPARα-dependent genes was built using microarray profiles from the livers of wild-type and PPARα-null mice. A quantitative measure of this expression signature is a measure of similarity/correlation between the PPARα signature and positive and negative test sets is provided by the Running Fisher test (Corton et al., 2020; Hill et al., 2020; Kupershmidt et al., 2010; Lewis et al., 2020; Rooney et al., 2018).
A gene expression signature of 131 PPARα-dependent genes was built using microarray profiles from the livers of wild-type and PPARα-null mice. A quantitative measure of this expression signature would be a measure of similarity/correlation between the PPARα signature and positive and negative test sets is provided by the Running Fisher test (Kupershmidt et al., 2010; Rooney et al., 2018; Corton et al., 2020).
For all substances, MIE activation does not rise monotonically over dose or time. These fluctuations are likely due to variations in cofactor availability or access to the site of transcription (Gaillard et al., 2006; Koppen et al., 2009; Kupershmidt et al., 2010; Ong et al., 2010; Chow et al., 2011; De Vos et al., 2011; Simon et al., 2015).
.
Measurements of PPARα Activation
Method/Test | Test Principle | Test Environment | Test Outcome | Assay Type/Domain
molecular modelling; docking simulation | Computational simulation of ligand binding | In silico | Prediction off binding interaction | Quantitative virtual screeings
Scintillation proximity binding assay | Direct binding of ligand | In vitro | Identifies compouds that bind to PPARα | Qualitative in vitro screening
PPARα reporter gene assay | Quantify changes in in PPARα activation via a sensitive surrogate | In vitro, Ex vivo | Measures changes in activity of genes linked to a PPARα receptor element | Quantitative in vitro screening
Electrophoretic Band Shift | determines if a protein or protein mixture will bind to a specific DNA or RNA sequence | In vitro | Measures cofactor binding by changes in gel mobility | Quantitative in vitro screening
Microarray profiling | Develop MIE-specific sets of gene expression biomarkers | In vivo | Classification of PPARα biomarker genes with statistical methods | Quantitative in vivo screening

Taxonomic applicability:
PPARα has been identified in frog (Xenopus laevis), mouse, human, rat, fish, hamster and chicken (reviewed in (Wahli and Desvergne 1999)).

References:
Bhattacharya, Nandini, Jannette M Dufour, My-Nuong Vo, Janice Okita, Richard Okita, and Kwan Hee Kim. 2005. “Differential Effects of Phthalates on the Testis and the Liver.” Biology of Reproduction 72 (3) (March): 745–54. doi:10.1095/biolreprod.104.031583.
Bility, Moses T, Jerry T Thompson, Richard H McKee, Raymond M David, John H Butala, John P Vanden Heuvel, and Jeffrey M Peters. 2004. “Activation of Mouse and Human Peroxisome Proliferator-Activated Receptors (PPARs) by Phthalate Monoesters.” Toxicological Sciences : An Official Journal of the Society of Toxicology 82 (1) (November): 170–82. doi:10.1093/toxsci/kfh253.
Chow, C. C., Ong, K. M., Dougherty, E. J., & Simons, S. S. (2011). Inferring mechanisms from dose-response curves. Methods Enzymol, 487, 465-483. https://doi.org/10.1016/B978-0-12-381270-4.00016-0
Corton, J. C., Hill, T., Sutherland, J. J., Stevens, J. L., & Rooney, J. (2020). A Set of Six Gene Expression Biomarkers Identify Rat Liver Tumorigens in Short-Term Assays. Toxicol Sci. https://doi.org/10.1093/toxsci/kfaa101
De Vos, D., Bruggeman, F. J., Westerhoff, H. V., & Bakker, B. M. (2011). How molecular competition influences fluxes in gene expression networks. PLoS One, 6(12), e28494. https://doi.org/10.1371/journal.pone.0028494
Dufour, Jannette M, My-Nuong Vo, Nandini Bhattacharya, Janice Okita, Richard Okita, and Kwan Hee Kim. 2003. “Peroxisome Proliferators Disrupt Retinoic Acid Receptor Alpha Signaling in the Testis.” Biology of Reproduction 68 (4) (April): 1215–24. doi:10.1095/biolreprod.102.010488.
Feige, Jérôme N, Laurent Gelman, Daniel Rossi, Vincent Zoete, Raphaël Métivier, Cicerone Tudor, Silvia I Anghel, et al. 2007. “The Endocrine Disruptor Monoethyl-Hexyl-Phthalate Is a Selective Peroxisome Proliferator-Activated Receptor Gamma Modulator That Promotes Adipogenesis.” The Journal of Biological Chemistry 282 (26) (June 29): 19152–66. doi:10.1074/jbc.M702724200.
Gaillard, S., Grasfeder, L. L., Haeffele, C. L., Lobenhofer, E. K., Chu, T.-M., Wolfinger, R., Kazmin, D., Koves, T. R., Muoio, D. M., Chang, C.-y., & McDonnell, D. P. (2006). Receptor-selective coactivators as tools to define the biology of specific receptor-coactivator pairs. Mol Cell, 24(5), 797-803. https://doi.org/10.1016/j.molcel.2006.10.012
Hill, T., Rooney, J., Abedini, J., El-Masri, H., Wood, C. E., & Corton, J. C. (2020). Gene Expression Thresholds Derived From Short-Term Exposures Identify Rat Liver Tumorigens. Toxicol Sci. https://doi.org/10.1093/toxsci/kfaa102
Hurst, Christopher H, and David J Waxman. 2003. “Activation of PPARalpha and PPARgamma by Environmental Phthalate Monoesters.” Toxicological Sciences : An Official Journal of the Society of Toxicology 74 (2) (August): 297–308. doi:10.1093/toxsci/kfg145.
Igarashi, Y., Nakatsu, N., Yamashita, T., Ono, A., Ohno, Y., Urushidani, T., & Yamada, H. (2015). Open TG-GATEs: a large-scale toxicogenomics database. Nucleic Acids Res, 43(Database issue), D921-7. https://doi.org/10.1093/nar/gku955
Kamata S, Oyama T, Saito K, Honda A, Yamamoto Y, Suda K, Ishikawa R, Itoh T, Watanabe Y, Shibata T, Uchida K, Suematsu M, Ishii I. PPARα Ligand-Binding Domain Structures with Endogenous Fatty Acids and Fibrates. iScience. 2020;23(11):101727. 10.1016/j.isci.2020.101727
Kaya, Taner, Scott C Mohr, David J Waxman, and Sandor Vajda. 2006. “Computational Screening of Phthalate Monoesters for Binding to PPARgamma.” Chemical Research in Toxicology 19 (8) (August): 999–1009. doi:10.1021/tx050301s.
Koppen, A., Houtman, R., Pijnenburg, D., Jeninga, E. H., Ruijtenbeek, R., & Kalkhoven, E. (2009). Nuclear receptor-coregulator interaction profiling identifies TRIP3 as a novel peroxisome proliferator-activated receptor gamma cofactor. Mol Cell Proteomics, 8(10), 2212-2226. https://doi.org/10.1074/mcp.M900209-MCP200
Kupershmidt, I., Su, Q. J., Grewal, A., Sundaresh, S., Halperin, I., Flynn, J., Shekar, M., Wang, H., Park, J., Cui, W., Wall, G. D., Wisotzkey, R., Alag, S., Akhtari, S., & Ronaghi, M. (2010). Ontology-based meta-analysis of global collections of high-throughput public data. PLoS One, 5(9). https://doi.org/10.1371/journal.pone.0013066
Lampen, Alfonso, Susan Zimnik, and Heinz Nau. 2003. “Teratogenic Phthalate Esters and Metabolites Activate the Nuclear Receptors PPARs and Induce Differentiation of F9 Cells.” Toxicology and Applied Pharmacology 188 (1) (April): 14–23. doi:10.1016/S0041-008X(03)00014-0.
Lapinskas, Paula J., Sherri Brown, Lisa M. Leesnitzer, Steven Blanchard, Cyndi Swanson, Russell C. Cattley, and J. Christopher Corton. 2005. “Role of PPARα in Mediating the Effects of Phthalates and Metabolites in the Liver.” Toxicology 207 (1): 149–163.
Le Maire, Albane, Marina Grimaldi, Dominique Roecklin, Sonia Dagnino, Valérie Vivat-Hannah, Patrick Balaguer, and William Bourguet. 2009. “Activation of RXR-PPAR Heterodimers by Organotin Environmental Endocrine Disruptors.” EMBO Reports 10 (4) (April): 367–73. doi:10.1038/embor.2009.8.
LeBlanc, GA, DO Norris, and W Kloas. 2011. “Detailed Review Paper State of the Science on Novel In Vitro and In Vivo Screening and Testing Methods and Endpoints for Evaluating Endocrine Disruptors” (178).
Lefebvre, Philippe, Giulia Chinetti, Jean-Charles Fruchart, and Bart Staels. 2006. “Sorting out the Roles of PPAR Alpha in Energy Metabolism and Vascular Homeostasis.” The Journal of Clinical Investigation 116 (3) (March): 571–80. doi:10.1172/JCI27989.
Lewis, R. W., Hill, T., & Corton, J. C. (2020). A set of six Gene expression biomarkers and their thresholds identify rat liver tumorigens in short-term assays. Toxicology, 443, 152547. https://doi.org/10.1016/j.tox.2020.152547
Maloney, Erin K., and David J. Waxman. 1999. “Trans-Activation of PPARα and PPARγ by Structurally Diverse Environmental Chemicals.” Toxicology and Applied Pharmacology 161 (2): 209–218.
Michalik, Liliane, Johan Auwerx, Joel P Berger, V Krishna Chatterjee, Christopher K Glass, Frank J Gonzalez, Paul A Grimaldi, et al. 2006. “International Union of Pharmacology. LXI. Peroxisome Proliferator-Activated Receptors.” Pharmacological Reviews 58 (4) (December): 726–41. doi:10.1124/pr.58.4.5.
Mukherjee, R, L Jow, G E Croston, and J R Paterniti. 1997. “Identification, Characterization, and Tissue Distribution of Human Peroxisome Proliferator-Activated Receptor (PPAR) Isoforms PPARgamma2 versus PPARgamma1 and Activation with Retinoid X Receptor Agonists and Antagonists.” The Journal of Biological Chemistry 272 (12) (March 21): 8071–6.
Ong, K. M., Blackford, J. A., Kagan, B. L., Simons, S. S., & Chow, C. C. (2010). A theoretical framework for gene induction and experimental comparisons. Proc Natl Acad Sci U S A, 107(15), 7107-7112. https://doi.org/10.1073/pnas.0911095107
Rooney, J., Hill, T., Qin, C., Sistare, F. D., & Corton, J. C. (2018). Adverse outcome pathway-driven identification of rat liver tumorigens in short-term assays. Toxicol Appl Pharmacol, 356, 99-113. https://doi.org/10.1016/j.taap.2018.07.023
Schultz, R, W Yan, J Toppari, A Völkl, J A Gustafsson, and M Pelto-Huikko. 1999. “Expression of Peroxisome Proliferator-Activated Receptor Alpha Messenger Ribonucleic Acid and Protein in Human and Rat Testis.” Endocrinology 140 (7) (July): 2968–75. doi:10.1210/endo.140.7.6858.
Simon, T. W., Budinsky, R. A., & Rowlands, J. C. (2015). A model for aryl hydrocarbon receptor-activated gene expression shows potency and efficacy changes and predicts squelching due to competition for transcription co-activators. PLoS One, 10(6), e0127952. https://doi.org/10.1371/journal.pone.0127952.
Staels, B., J. Dallongeville, J. Auwerx, K. Schoonjans, E. Leitersdorf, and J.-C. Fruchart. 1998. “Mechanism of Action of Fibrates on Lipid and Lipoprotein Metabolism.” Circulation 98 (19) (November 10): 2088–2093. doi:10.1161/01.CIR.98.19.2088.
Svoboda, D. L., Saddler, T., & Auerbach, S. S. (2019). An Overview of National Toxicology Program’s Toxicogenomic Applications: DrugMatrix and ToxFX. In Advances in Computational Toxicology (pp. 141-157). Springer. https://link.springer.com/chapter/10.1007/978-3-030-16443-0_8
ToxCastTM Data. “ToxCastTM Data.” US Environmental Protection Agency. http://www.epa.gov/ncct/toxcast/data.html
Vanden Heuvel, John P, Jerry T Thompson, Steven R Frame, and Peter J Gillies. 2006. “Differential Activation of Nuclear Receptors by Perfluorinated Fatty Acid Analogs and Natural Fatty Acids: A Comparison of Human, Mouse, and Rat Peroxisome Proliferator-Activated Receptor-Alpha, -Beta, and -Gamma, Liver X Receptor-Beta, and Retinoid X Rec.” Toxicological Sciences : An Official Journal of the Society of Toxicology 92 (2) (August): 476–89. doi:10.1093/toxsci/kfl014.
Venkata, Nagaraj Gopisetty, Jodie a Robinson, Peter J Cabot, Barbara Davis, Greg R Monteith, and Sarah J Roberts-Thomson. 2006. “Mono(2-Ethylhexyl)phthalate and Mono-N-Butyl Phthalate Activation of Peroxisome Proliferator Activated-Receptors Alpha and Gamma in Breast.” Toxicology Letters 163 (3) (June 1): 224–34. doi:10.1016/j.toxlet.2005.11.001.
Viswakarma, Navin, Yuzhi Jia, Liang Bai, Aurore Vluggens, Jayme Borensztajn, Jianming Xu, and Janardan K Reddy. 2010. “Coactivators in PPAR-Regulated Gene Expression.” PPAR Research 2010 (January). doi:10.1155/2010/250126.
Wahli, Walter, and B Desvergne. 1999. “Peroxisome Proliferator-Activated Receptors: Nuclear Control of Metabolism.” Endocrine Reviews 20 (5) (October): 649–88. Wu, Bin, Jie Gao, and Ming-wei Wang. 2005. “Development of a Complex Scintillation Proximity Assay for High-Throughput Screening of PPARgamma Modulators.” Acta Pharmacologica Sinica 26 (3) (March): 339–44. doi:10.1111/j.1745-7254.2005.00040.x.
Xu, Chuan, Ji-An Chen, Zhiqun Qiu, Qing Zhao, Jiaohua Luo, Lan Yang, Hui Zeng, et al. 2010. “Ovotoxicity and PPAR-Mediated Aromatase Downregulation in Female Sprague-Dawley Rats Following Combined Oral Exposure to Benzo[a]pyrene and Di-(2-Ethylhexyl) Phthalate.” Toxicology Letters 199 (3) (December 15): 323–32. doi:10.1016/j.toxlet.2010.09.015.
Yessoufou, a, and W Wahli. 2010. “Multifaceted Roles of Peroxisome Proliferator-Activated Receptors (PPARs) at the Cellular and Whole Organism Levels.” Swiss Medical Weekly 140 (September) (January): w13071. doi:10.4414/smw.2010.13071.
Yu, Songtao, and Janardan K Reddy. 2007. “Transcription Coactivators for Peroxisome Proliferator-Activated Receptors.” Biochimica et Biophysica Acta 1771 (8) (August): 936–51. doi:10.1016/j.bbalip.2007.01.008.